Enzyme: ACAT1
Organism: Homo sapiens
Modification: acetylation
Protein name: Acetyl-CoA acetyltransferase, mitochondrial

Substrates and sites (the sources may list a subunit or partner of the modifying enzyme):
1. IDH2: Lys413 [SIGNOR; PMID 34289383]
2. ME1: Lys337 [SIGNOR; PMID 31735643]